Curated chemical-gene interactions, Comparative Toxicogenomics Database
Organism: Rattus norvegicus

Interactions in context:
- the compound binds to and results in increased activity of DRD3 protein (PMID 17170312)

Compound: N-(4-(4-(3-aminocarbonyl-phenyl)-piperazin-1-yl)-butyl)-4-bromo-benzamide (MeSH C518644)
